Caption: The indole pathway of tryptophan metabolism
Paper: Bacterial tryptophan metabolites in cancer and atherosclerosis: insights for a role in immune checkpoint inhibition. T Dormans, et al. Essays Biochem. 2026 Apr;69(6). PMC13137676, F3
Pathway figure: Indole pathway of tryptophan metabolism
